Organism: Mus musculus

Ligands in cell-cell communication lists:
Lgals9 (Galectin-9): listed by CellChatDB v2, CellTalkDB, ConnectomeDB2025; GALECTIN signalling; secreted signaling; PMID 27192565, 16286920
Ceacam1 (Cell adhesion molecule CEACAM1): listed by ConnectomeDB2025, LIANA mouse consensus; PMID 26982724
Hmgb1 (High mobility group protein B1): listed by CellTalkDB, ConnectomeDB2025; PMID 22842346
Ceacam2 (Cell adhesion molecule CEACAM2): listed by LIANA mouse consensus
G3X9T7: listed by OmniPath ligrecextra; PMID 16286920, 23967307, 27192565, 18617884, 22437870

Receptor: Havcr2
Protein name: Hepatitis A virus cellular receptor 2 homolog